Pathway figure: Inhibitors of oxidative phosphorylation (OXPHOS)
Paper: Role of Mitochondria-Cytoskeleton Interactions in the Regulation of Mitochondrial Structure and Function in Cancer Stem Cells. Jungmin Kim, et al. Cells. 2020 Jul;9(7):1691. PMC7407978, F1

Caption: Inhibitors of oxidative phosphorylation (OXPHOS). The OXPHOS metabolic pathway generates ATP by transporting electrons through a series of transmembrane complexes in the mitochondrial inner membrane, known as the electron transport chain (ETC). Electrons flow through complex I, complex II, coenzyme Q (Q), complex III, cytochrome c (C), and complex IV, with O2 acting as the terminal electron acceptor. Therapeutic agents that are OXPHOS inhibitors are shown in red boxes. 3-NPA: 3-nitropropionic acid; TTFA: 2-thenoyltrifluoroacetone.
